Compound: Phlegmarine
KEGG compound C09892

[Properties]
* Formula: C16H30N2
* Exact mass: 250.2409
* Mol weight: 250.42

[Cross-references]
* CAS: 66834-87-5
* PubChem: 12078
* KNApSAcK: C00001954
* NIKKAJI: J2.771.295I
